MNXR184005: reaction in the MetaNetX namespace

Reaction: picric acid + a reduced factor 420 = an oxidized factor 420 + 2,4,6-trinitrophenol hydride-Meisenheimer complex
Not balanced or not checked.
Compounds:
- picric acid (MNXM129686; chebi:46149), C6H3N3O7, charge 0, SMILES O=[N+]([O-])C1=CC([N+](=O)[O-])=C(O)C([N+](=O)[O-])=C1
- a reduced factor 420 (MNXM5291; metacycM:Reduced-Factor-F420), C19H22N3O11P*, charge -1, SMILES [*]C(=O)[C@H](C)OP(=O)([O-])OC[C@@H](O)[C@@H](O)[C@@H](O)CN1C2=CC(O)=CC=C2CC2=C1NC(=O)NC2=O
- an oxidized factor 420 (MNXM737667; metacycM:Oxidized-Factor-F420), C19H20N3O11P*, charge -1, SMILES [*]C(=O)[C@H](C)OP(=O)([O-])OC[C@@H](O)[C@@H](O)[C@@H](O)CN1C2=CC(O)=CC=C2C=C2C(=O)NC(=O)N=C21
- 2,4,6-trinitrophenol hydride-Meisenheimer complex (MNXM819890; seedM:cpd32799), C6H5N3O7, charge 0, SMILES O=C1C([N+](=O)[O-])=C/C(=[N+](\[O-])O)C/C1=[N+](/[O-])O
EC numbers: 1.3.98.M5

The same reaction in each source database:
- ModelSEED rxn41358: H+ + Oxidized-Factor-F420 + 2,4,6-trinitrophenol hydride-Meisenheimer complex = Reduced-Factor-F420 + 2,4,6-TNP
